hordatine biosynthesis

Organisms with evidence: Hordeum vulgare
Source: MetaCyc

Identifier: PWY-6448
Pathway class: Nitrogen-Containing Secondary Compound Biosynthesis
Expected taxonomic range: Hordeum
Expected taxonomic range: Hordeum

Reactions in order:
1. (E)-4-coumaroyl-CoA + agmatine => H+ + coenzyme A + 4-coumaroylagmatine (EC 2.3.1.64; AGMATINE-N4-COUMAROYLTRANSFERASE-RXN)
   enzyme: agmatine coumaroyltransferase [Hordeum vulgare], encoded by ACT (A9ZPJ6); activated by 3-mercapto-1,2-propanediol, 2-mercaptoethanol; inhibited by copper sulfate, manganese chloride, L-dithiothreitol, zinc sulfate; located in cytosol
2. 2 4-coumaroylagmatine + hydrogen peroxide => hordatine A + 2 H2O (RXN-11292)
   no enzyme is linked to this step in the database

Genes (1): ACT
